Drug: Pacanalotamab (USAN)
KEGG drug D12010

Properties
Formula: C2373H3584N654O747S14
Exact mass: 53641.8655
Mol weight: 53674.72
Type: Peptide Monoclonal antibody
Sequence: QVQLVQSGAE VKKPGASVKV SCKASGYTFT NHIIHWVRQA PGQGLEWMGY INPYPGYHAY NEKFQGRATM TSDTSTSTVY MELSSLRSED TAVYYCARDG YYRDTDVLDY WGQGTLVTVS SGGGGSGGGG SGGGGSDIQM TQSPSSLSAS VGDRVTITCQ ASQDISNYLN WYQQKPGKAP KLLIYYTSRL HTGVPSRFSG SGSGTDFTFT ISSLEPEDIA TYYCQQGNTL PWTFGQGTKV EIKSGGGGSE VQLVESGGGL VQPGGSLKLS CAASGFTFNK YAMNWVRQAP GKGLEWVARI RSKYNNYATY YADSVKDRFT ISRDDSKNTA YLQMNNLKTE DTAVYYCVRH GNFGNSYISY WAYWGQGTLV TVSSGGGGSG GGGSGGGGSQ TVVTQEPSLT VSPGGTVTLT CGSSTGAVTS GNYPNWVQQK PGQAPRGLIG GTKFLAPGTP ARFSGSLLGG KAALTLSGVQ PEDEAEYYCV LWYSNRWVFG GGTKLTVLHH HHHH (Disulfide bridge: 22-96, 159-224, 271-347, 411-479)

Efficacy
Antineoplastic

Targets
TNFRSF17 (BCMA, CD269)

Pathways of the targets
Cytokine-cytokine receptor interaction (hsa04060)
Intestinal immune network for IgA production (hsa04672)

Classification
Target-based classification of drugs > Cytokines and receptors > Cytokine receptors > Tumor necrosis factor receptors > TNFRSF17 (BCMA, CD269)

Comment
Treatment of multiple myeloma

Cross-references
CAS: 2251756-52-0
PubChem: 497620423
